# Quisinostat (USAN/INN)
KEGG drug D10321

Properties
* Formula: C21H26N6O2
* Exact mass: 394.2117
* Mol weight: 394.47

Efficacy
* Antineoplastic, Histone deacetylase inhibitor

Pathways of the targets
* Cell cycle (hsa04110)
* Notch signaling pathway (hsa04330)
* Pathways in cancer (hsa05200)

Class
* Antineoplastic
* DG03133  Histone deacetylase inhibitor

Classification
* Drug groups > Antineoplastic > DG03133  Histone deacetylase inhibitor > DG01407  Quisinostat
* Target-based classification of drugs > Enzymes > Hydrolases (EC3) > Histone deacetylase > HDAC

Comment
* Chemical structure group: DG01407

Cross-references
* CAS: 875320-29-9
* PubChem: 163312351
* PDB-CCD: GOK[PDBj]
